Glucosinolate variability between turnip organs during development
Glucosinolate variability between turnip organs during development. Guusje Bonnema, et al. PLoS One. 2019;14(6):e0217862. PMC6553741, F1

GLS compounds are indicated in solid squares and structures of their side-chains are shown; genes are indicated in dashed squares. ERU: glucoerucin (also denoted as 4MTB); BER: glucoberteroin (5MTP); NAP: gluconapin (3-butenyl); CAN: glucobrassicanapin (4-pentenyl); PRO: progoitrin (C42OH); NAPOL: gluconapoleiferin (C52OH).
